Pathway: polypeptide chain elongation
Organism: Acidothermus cellulolyticus (strain ATCC 43068 / DSM 8971 / 11B)

Class: Protein biosynthesis

Member: Elongation factor P, gene efp (Acel_1305), UniProt A0LUG7
  Location: Cytoplasm
  Function: Involved in peptide bond synthesis. Stimulates efficient translation and peptide-bond synthesis on native or reconstituted 70S ribosomes in vitro. Probably functions indirectly by altering the affinity of the ribosome for aminoacyl-tRNA, thus increasing their reactivity as acceptors for peptidyl transferase.
  Evidence for the pathway: by sequence model
